MNXR130224: streptopain

Reaction: Unknown (MNXM1104963) = Benzyloxycarbonyl-val-arg-4-methylcoumarin-7-ylamide (MNXM167245) + H2O (WATER)
Not balanced or not checked.
Compounds:
- Unknown (MNXM1104963; sabiorkM:7)
- Benzyloxycarbonyl-val-arg-4-methylcoumarin-7-ylamide (MNXM167245; sabiorkM:26157)
- H2O (WATER; mnx:WATER), H2O, charge 0, SMILES [H]O[H]
EC numbers: 3.4.22.10 (streptopain)

The same reaction in each source database:
- SABIO-RK 11026: H2O + Benzyloxycarbonyl-val-arg-4-methylcoumarin-7-ylamide = Unknown
